A drug

Properties
  Formula: C11H12N2O
  Exact mass: 188.0950
  Mol weight: 188.23

Efficacy
  Analgesic

Class
  Anti-inflammatory
  DG01504  Nonsteroidal anti-inflammatory drug (NSAID)
  DG01947  Anti-inflammatory drug, pyrazolone

Name of this drug: Antipyrine (JP19/USP)
KEGG drug D01776
Also called: Phenazone (INN)

Classification
  Anatomical Therapeutic Chemical (ATC) classification > N NERVOUS SYSTEM > N02 ANALGESICS > N02B OTHER ANALGESICS AND ANTIPYRETICS > N02BB Pyrazolones > N02BB01 Phenazone
  Anatomical Therapeutic Chemical (ATC) classification > S SENSORY ORGANS > S02 OTOLOGICALS > S02D OTHER OTOLOGICALS > S02DA Analgesics and anesthetics > S02DA03 Phenazone
  Drug groups > Anti-inflammatory > DG01504  Nonsteroidal anti-inflammatory drug (NSAID) > DG01947  Anti-inflammatory drug, pyrazolone
  Drugs listed in the Japanese Pharmacopoeia > Chemicals

Comment
  Pyrazolone derivative
  Same as: C13244
  ATC code: N02BB01 S02DA03

Cross-references
  CAS: 60-80-0
  PubChem: 7848839
  ChEBI: 31225
  LigandBox: D01776
  NIKKAJI: J2.340J
